Regulon: GmuR regulon
Species: Listeria seeligeri serovar 1/2b str. SLCC3954
Database: RegPrecise 3
Biological process: Glucomannan utilization
Regulator family: GntR/Others
Regulator locus tag: lse_0804, lse_0483
Regulog: GmuR - Listeriaceae
Regulator type: Transcription factor
Size: 5 genes in 4 operons
Method: comparative genomics reconstruction; positions are relative to the first gene's start codon

Regulated operons:
Operon manA
  Site: ATTAGTATATACTTTT at -63 (score 4.8)
  manA (lse_2099): Mannose-6-phosphate isomerase (EC 5.3.1.8)
Operon gmuR1
  Site: AAATGGCTAGACATTT at -42 (score 5.6)
  gmuR1 (lse_0804): Transcriptional regulator for glucomannan utilization, GntR family
Operon gmuC
  Site: AAAAGACTAGACATTT at -88 (score 5.8)
  gmuC (lse_0803): Glucomannan-related PTS system, IIC component (EC 2.7.1.69)
Operon gmuD-gmuR2
  Site: ATAAGTTTATACTTTT at -65 (score 4.8)
  gmuD (lse_0482): Mannoside-phospho-beta-d-glucosidase
  gmuR2 (lse_0483): Transcriptional regulator for glucomannan utilization, GntR family
